An enzyme

The enzyme described above: Transferred to 3.4.21.7
EC 3.4.4.14
Class: Hydrolases > Acting on peptide bonds (peptidases) > Peptidyl peptide hydrolases (deleted sub-subclass)

Comment
Transferred entry: plasmin. Now EC 3.4.21.7, plasmin

History
EC 3.4.4.14 created 1961, deleted 1972
